TRAF3-mediated positive and negative regulation of IFN signaling
A functional C-terminal TRAF3-binding site in MAVS participates in positive and negative regulation of the IFN antiviral response. Suzanne Paz, et al. Cell Res. 2011 Jun;21(6):895-910. PMC3203699, Figure 8

Schematic representation of TRAF3-mediated positive and negative regulation of IFN signaling. Sensing of dsRNA and Lys63 ubiquitination of RIG-I by TRIM25 leads to a conformational change that allows the CARD domain to interact with downstream adaptor MAVS. MAVS in turn dimerizes and recruits TRAF3 to the C-terminal 455-PEENEY-460 consensus site, a process requiring Lys63-polyubquitination of TRAF3. The MAVS-TRAF3 interaction leads to the recruitment and activation of downstream kinases TBK1/IKKε to phosphorylate IRF3 and IRF7 in the cytoplasm. IRF3 and IRF7 will dimerize, translocate into the nucleus where they will bind specific ISGs and induce type I IFN. K63-linked polyubiquitination at Lys500 of MAVS recruits IKKε to the C-terminus of MAVS. The recruitment of IKKε to the mitochondria will release TRAF3 from the mitochondria and initiate the signal to shutdown the IFN response by either activating or recruiting DUBA to remove the Lys63-polyubiquitin chains on TRAF3. De-ubiquitinated TRAF3 is then targeted to the proteasome by Lys48 ubiquitination mediated by the action of TRIAD3A and thus shutting down any further activation of the IFN pathway.

Text mining of the figure suggests these Homo sapiens genes: TRAF3, MAVS, TANK, IRF3, IRF7
